Mercaptoethanol
Bos taurus, Comparative Toxicogenomics Database, MeSH D008623

Interactions in context:
- [PNP protein co-treated with Mercaptoethanol co-treated with Inosine] results in increased reduction of arsenic acid (PMID 12388830)
- Mercaptoethanol promotes the reaction [Copper results in increased activity of SOD1 protein] (PMID 17070914)
